MNXR106187: Resistance-Nodulation-Cell Division (RND)

Reaction: hydrogencarbonate [side 1] + prostaglandin F1alpha [side 2] + Glutathionyl-leuc4 [side 1] = hydrogencarbonate [side 2] + prostaglandin F1alpha [side 1] + Glutathionyl-leuc4 [side 2]
Mass and charge balanced. Transport between compartments.
Compounds:
- hydrogencarbonate (MNXM1094693; chebi:17544), CHO3, charge -1, SMILES [H]OC(=O)[O-]
- prostaglandin F1alpha (MNXM1104805; chebi:28852), C20H36O5, charge 0, SMILES CCCCC[C@H](O)/C=C/[C@@H]1[C@@H](CCCCCCC(=O)O)[C@@H](O)C[C@H]1O
- Glutathionyl-leuc4 (MNXM162246; biggM:HC02199)
EC numbers: 2.A.60.1.5

The same reaction in each source database:
- BiGG r2290 (Resistance-Nodulation-Cell Division (RND)): Bicarbonate [extracellular] + Glutathionyl-leuc4 [extracellular] + Prostaglandin-f1alpha [cytosol] = Bicarbonate [cytosol] + Glutathionyl-leuc4 [cytosol] + Prostaglandin-f1alpha [extracellular]
